# FMR1 RNA-binding homodimer
Organism: Homo sapiens
Complex Portal accession: CPX-8305
Also called: Fragile X messenger ribonucleoprotein 1 homodimer
Assembly: Homodimer

mRNA binding complex that plays a critical role in mRNA metabolism, regulating alternative mRNA splicing, mRNA stability, mRNA dendritic transport and postsynaptic local protein synthesis of target mRNAs. Undergoes liquid-liquid phase separation on binding to target mRNAs leading to their assembly into cytoplasmic membrane‐less ribonucleoprotein stress granules that both concentrates mRNAs with associated regulatory factors and also sequesters them in the cytoplasm preventing nuclear functions such as alternative splicing, transcriptional regulation or mRNA processing. Formation of membraneless foci is driven by the C-terminal 188-residue low-complexity region of the protein and is enhanced by phosphorylation of this region. The complex plays a central role in neuronal development and synaptic plasticity.

Gene Ontology: cytoplasmic stress granule (GO:0010494); mRNA binding (GO:0003729); regulation of mRNA metabolic process (GO:1903311)

Components:
FMR1 (Fragile X messenger ribonucleoprotein 1, UniProt Q06787), 2 copies

Disease: A genetic syndrome caused by mutations in the FMR1 gene which is responsible for the expression of the fragile X mental retardation 1 protein. This protein participates in neural development. This syndrome is manifested with mental, emotional, behavioral, physical, and learning disabilities. [ MONDO:0010383 ]; Fragile X-associated tremor/ataxia syndrome (FXTAS) is a rare neurodegenerative disorder characterized by adult-onset progressive intention tremor and gait ataxia. [ MONDO:0010382 ]; Absent or premature cessation of ovarian function due to a pathologic process originating within the ovaries. [ EFO:0004266 ]
PDB structures: 2QND
Evidence: physical interaction evidence used in manual assertion (ECO:0000353); intact:EBI-15658139
References: PMID 17850748, PMID 32878499, PMID 30765518